ModelSEED biochemistry: transport reactions without an EC number (part 29 of 32)

5116 reactions.

L-Ascorbate [outside] + N(pros)-phospho-L-histidyl-[protein] [inside] <=> L-ascorbate 6-phosphate [inside] + L-histidyl-[protein] [inside]
  42436, rxn51546; Rhea 42436, 42437, 42438, 42439; not balanced as written (CPDFORMERROR)
Sorbitol [outside] + N(pros)-phospho-L-histidyl-[protein] [inside] <=> D-glucitol 6-phosphate [inside] + L-histidyl-[protein] [inside]
  42484, rxn51547; Rhea 42484, 42485, 42486, 42487; not balanced as written (CPDFORMERROR)
NADH [inside] + 2 H+ [inside] + a plastoquinone [inside] <=> NAD [inside] + H+ [outside] + a plastoquinol [inside]
  42608, rxn51569; Rhea 42608, 42609, 42610, 42611; not balanced as written (CPDFORMERROR)
NADPH [inside] + 2 H+ [inside] + a plastoquinone [inside] <=> NADP [inside] + H+ [outside] + a plastoquinol [inside]
  42612, rxn51570; Rhea 42612, 42613, 42614, 42615; not balanced as written (CPDFORMERROR)
H+ [inside] + Na+ [inside] + N(6)-carboxybiotinyl-L-lysyl-[protein] [inside] <=> CO2 [inside] + Na+ [outside] + N(6)-biotinyl-L-lysyl-[protein] [inside]
  43336, rxn51709; Rhea 43336, 43337, 43338, 43339; not balanced as written (CPDFORMERROR)
Cholesteryl oleate [inside] <=> Cholesteryl oleate [outside]
  43348, rxn51712; Rhea 43348, 43349, 43350, 43351
Glycerol trioleate [inside] <=> Glycerol trioleate [outside]
  43352, rxn51713; Rhea 43352, 43353, 43354, 43355
Cholesteryl linoleate [inside] <=> Cholesteryl linoleate [outside]
  43356, rxn51714; Rhea 43356, 43357, 43358, 43359
an N-(acyl)-sphingosylphosphocholine [inside] <=> an N-(acyl)-sphingosylphosphocholine [outside]
  43776, rxn51791; Rhea 43776, 43777, 43778, 43779
Na+ [inside] + 1-Oleoylglycerophosphocholine [inside] <=> Na+ [outside] + 1-Oleoylglycerophosphocholine [outside]
  43856, rxn51810; Rhea 43856, 43857, 43858, 43859
Na+ [inside] + 1-(4Z,7Z,10Z,13Z,16Z,19Z-docosahexaenoyl)-sn-glycero-3-phosphocholine [inside] <=> Na+ [outside] + 1-(4Z,7Z,10Z,13Z,16Z,19Z-docosahexaenoyl)-sn-glycero-3-phosphocholine [outside]
  43860, rxn51811; Rhea 43860, 43861, 43862, 43863
Na+ [inside] + 1-Palmitoylglycerophosphocholine [inside] <=> Na+ [outside] + 1-Palmitoylglycerophosphocholine [outside]
  43864, rxn51812; Rhea 43864, 43865, 43866, 43867
Na+ [inside] + a 1-acyl-sn-glycero-3-phosphoethanolamine [inside] <=> Na+ [outside] + a 1-acyl-sn-glycero-3-phosphoethanolamine [outside]
  43868, rxn51813; Rhea 43868, 43869, 43870, 43871
Na+ [inside] + a 1-acyl-sn-glycero-3-phosphocholine [inside] <=> Na+ [outside] + a 1-acyl-sn-glycero-3-phosphocholine [outside]
  44376, rxn51904; Rhea 44376, 44377, 44378, 44379
H2O [inside] + ATP [inside] + Carboxylic acid [outside] => ADP [inside] + Phosphate [inside] + Carboxylic acid [inside] + H+ [inside]
  44544, rxn51939; dG'0 -6.3 +/- 0.1 kcal/mol (eQuilibrator); Rhea 44544, 44545, 44546, 44547
N-(hexadecanoyl)-sphing-4-enine-1-phosphate [inside] <=> N-(hexadecanoyl)-sphing-4-enine-1-phosphate [outside]
  45680, rxn52138; Rhea 45680, 45681, 45682, 45683
N-dodecanoyl-sphing-4-enine-1-phosphate [inside] <=> N-dodecanoyl-sphing-4-enine-1-phosphate [outside]
  45684, rxn52139; Rhea 45684, 45685, 45686, 45687
N-(9Z-octadecenoyl)-sphing-4-enine-1-phosphate [inside] <=> N-(9Z-octadecenoyl)-sphing-4-enine-1-phosphate [outside]
  45688, rxn52140; Rhea 45688, 45689, 45690, 45691
N-(octanoyl)-sphing-4-enine-1-phosphate [inside] <=> N-(octanoyl)-sphing-4-enine-1-phosphate [outside]
  45692, rxn52141; Rhea 45692, 45693, 45694, 45695
N-(acetyl)-sphing-4-enine-1-phosphate [inside] <=> N-(acetyl)-sphing-4-enine-1-phosphate [outside]
  45696, rxn52142; Rhea 45696, 45697, 45698, 45699
sphing-4-enine-16-ceramide [inside] <=> sphing-4-enine-16-ceramide [outside]
  45720, rxn52147; Rhea 45720, 45721, 45722, 45723
H2O [inside] + ATP [inside] + an N-(acyl)-sphingosylphosphocholine [inside] => ADP [inside] + Phosphate [inside] + H+ [inside] + an N-(acyl)-sphingosylphosphocholine [outside]
  46468, rxn52290; dG'0 -6.3 +/- 0.1 kcal/mol (eQuilibrator); Rhea 46468, 46469, 46470, 46471
1,2-dihexadecanoyl-sn-glycero-3-phosphocholine [inside] <=> 1,2-dihexadecanoyl-sn-glycero-3-phosphocholine [outside]
  46488, rxn52294; Rhea 46488, 46489, 46490, 46491
1-hexadecanoyl-2-(5Z,8Z,11Z,14Z-eicosatetraenoyl)-sn-glycero-3-phosphoethanolamine [inside] <=> 1-hexadecanoyl-2-(5Z,8Z,11Z,14Z-eicosatetraenoyl)-sn-glycero-3-phosphoethanolamine [outside]
  46492, rxn52295; Rhea 46492, 46493, 46494, 46495
C16 sphingomyelin [inside] <=> C16 sphingomyelin [outside]
  46496, rxn52296; Rhea 46496, 46497, 46498, 46499
NAD [inside] + H+ [inside] + Na+ [inside] + 2 reduced [2Fe-2S]-[ferredoxin] [inside] <=> NADH [inside] + Na+ [outside] + 2 oxidized [2Fe-2S]-[ferredoxin] [inside]
  46800, rxn52351; Rhea 46800, 46801, 46802, 46803; not balanced as written (CPDFORMERROR)
H2O [inside] + ATP [inside] + Phosphinate [outside] => ADP [inside] + Phosphate [inside] + H+ [inside] + Phosphinate [inside]
  48512, rxn52639; dG'0 -6.3 +/- 0.1 kcal/mol (eQuilibrator); Rhea 48512, 48513, 48514, 48515
H2O [inside] + ATP [inside] + phosphite [outside] => ADP [inside] + Phosphate [inside] + H+ [inside] + phosphite [inside]
  48972, rxn52729; dG'0 -6.3 +/- 0.1 kcal/mol (eQuilibrator); Rhea 48972, 48973, 48974, 48975
D-Mannose [outside] + N(pros)-phospho-L-histidyl-[protein] [inside] <=> D-mannose-6-phosphate [inside] + L-histidyl-[protein] [inside]
  49232, rxn52771; Rhea 49232, 49233, 49234, 49235; not balanced as written (CPDFORMERROR)
Sucrose [inside] + N(pros)-phospho-L-histidyl-[protein] [outside] <=> Sucrose 6-phosphate [inside] + L-histidyl-[protein] [inside]
  49236, rxn52772; Rhea 49236, 49237, 49238, 49239; not balanced as written (CPDFORMERROR)
N-Acetyl-D-glucosamine [outside] + N(pros)-phospho-L-histidyl-[protein] [inside] <=> N-Acetyl-D-glucosamine 6-phosphate [inside] + L-histidyl-[protein] [inside]
  49240, rxn52773; Rhea 49240, 49241, 49242, 49243; not balanced as written (CPDFORMERROR)
Dulcose [outside] + N(pros)-phospho-L-histidyl-[protein] [inside] <=> Galactitol 1-phosphate [inside] + L-histidyl-[protein] [inside]
  49248, rxn52775; Rhea 49248, 49249, 49250, 49251; not balanced as written (CPDFORMERROR)
D-Fructose [outside] + N(pros)-phospho-L-histidyl-[protein] [inside] <=> D-fructose-1-phosphate [inside] + L-histidyl-[protein] [inside]
  49252, rxn52776; Rhea 49252, 49253, 49254, 49255; not balanced as written (CPDFORMERROR)
Glucosaminate [outside] + N(pros)-phospho-L-histidyl-[protein] [inside] <=> 6-Phospho-D-glucosaminate [inside] + L-histidyl-[protein] [inside]
  49256, rxn52777; Rhea 49256, 49257, 49258, 49259; not balanced as written (CPDFORMERROR)
Galactose [outside] + N(pros)-phospho-L-histidyl-[protein] [inside] <=> 6-Phospho-D-galactose [inside] + L-histidyl-[protein] [inside]
  49260, rxn52778; Rhea 49260, 49261, 49262, 49263; not balanced as written (CPDFORMERROR)
CELB [outside] + N(pros)-phospho-L-histidyl-[protein] [inside] <=> CPD-15978 [inside] + L-histidyl-[protein] [inside]
  49292, rxn52783; Rhea 49292, 49293, 49294, 49295; not balanced as written (CPDFORMERROR)
keto-L-sorbose [outside] + N(pros)-phospho-L-histidyl-[protein] [inside] <=> L-Sorbose 1P [inside] + L-histidyl-[protein] [inside]
  49296, rxn52784; Rhea 49296, 49297, 49298, 49299; not balanced as written (CPDFORMERROR)
Maltose [outside] + N(pros)-phospho-L-histidyl-[protein] [inside] <=> maltose-6-phosphate [inside] + L-histidyl-[protein] [inside]
  49300, rxn52785; Rhea 49300, 49301, 49302, 49303; not balanced as written (CPDFORMERROR)
H2O [inside] + ATP [inside] + 1-O-hexadecyl-2-acetyl-sn-glycero-3-phosphocholine [inside] => ADP [inside] + Phosphate [inside] + H+ [inside] + 1-O-hexadecyl-2-acetyl-sn-glycero-3-phosphocholine [outside]
  49484, rxn52811; dG'0 -6.3 +/- 0.1 kcal/mol (eQuilibrator); Rhea 49484, 49485, 49486, 49487
Carnitine [outside] + O-propanoyl-L-carnitine [inside] <=> Carnitine [inside] + O-propanoyl-L-carnitine [outside]
  49912, rxn52855; Rhea 49912, 49913, 49914, 49915
Carnitine [outside] + L-Palmitoylcarnitine [inside] <=> Carnitine [inside] + L-Palmitoylcarnitine [outside]
  49916, rxn52856; Rhea 49916, 49917, 49918, 49919
Carnitine [outside] + L-Octanoylcarnitine [inside] <=> Carnitine [inside] + L-Octanoylcarnitine [outside]
  49920, rxn52857; Rhea 49920, 49921, 49922, 49923
Carnitine [outside] + O-Acylcarnitine [inside] <=> Carnitine [inside] + O-Acylcarnitine [outside]
  49924, rxn52858; Rhea 49924, 49925, 49926, 49927
H2O [inside] + ATP [inside] + Cholate [inside] => ADP [inside] + Phosphate [inside] + H+ [inside] + Cholate [outside]
  50048, rxn52875; dG'0 -6.3 +/- 0.1 kcal/mol (eQuilibrator); MetaCyc TRANS-RXN-483; Rhea 50048, 50049, 50050, 50051
H2O [inside] + ATP [inside] + Taurocholate [inside] => ADP [inside] + Phosphate [inside] + H+ [inside] + Taurocholate [outside]
  50052, rxn52876; dG'0 -6.3 +/- 0.1 kcal/mol (eQuilibrator); Rhea 50052, 50053, 50054, 50055
H2O [inside] + ATP [inside] + Glycocholate [inside] => ADP [inside] + Phosphate [inside] + H+ [inside] + Glycocholate [outside]
  50056, rxn52877; dG'0 -6.3 +/- 0.1 kcal/mol (eQuilibrator); Rhea 50056, 50057, 50058, 50059
H2O [inside] + ATP [inside] + Chenodeoxyglycocholate [inside] => ADP [inside] + Phosphate [inside] + H+ [inside] + Chenodeoxyglycocholate [outside]
  50060, rxn52878; dG'0 -6.3 +/- 0.1 kcal/mol (eQuilibrator); Rhea 50060, 50061, 50062, 50063
H2O [inside] + ATP [inside] + Taurochenodeoxycholate [inside] => ADP [inside] + Phosphate [inside] + H+ [inside] + Taurochenodeoxycholate [outside]
  50064, rxn52879; dG'0 -6.3 +/- 0.1 kcal/mol (eQuilibrator); Rhea 50064, 50065, 50066, 50067
H2O [inside] + ATP [inside] + glycoursodeoxycholate [inside] => ADP [inside] + Phosphate [inside] + H+ [inside] + glycoursodeoxycholate [outside]
  50068, rxn52880; dG'0 -6.3 +/- 0.1 kcal/mol (eQuilibrator); Rhea 50068, 50069, 50070, 50071
H2O [inside] + ATP [inside] + Tauroursodeoxycholic acid [inside] => ADP [inside] + Phosphate [inside] + H+ [inside] + Tauroursodeoxycholic acid [outside]
  50072, rxn52881; dG'0 -6.3 +/- 0.1 kcal/mol (eQuilibrator); Rhea 50072, 50073, 50074, 50075
H2O [inside] + ATP [inside] + Taurodeoxycholate [inside] => ADP [inside] + Phosphate [inside] + H+ [inside] + Taurodeoxycholate [outside]
  50080, rxn52883; dG'0 -6.3 +/- 0.1 kcal/mol (eQuilibrator); Rhea 50080, 50081, 50082, 50083
H2O [inside] + ATP [inside] + Taurolithocholate sulfate [inside] => ADP [inside] + Phosphate [inside] + H+ [inside] + Taurolithocholate sulfate [outside]
  50084, rxn52884; dG'0 -6.3 +/- 0.1 kcal/mol (eQuilibrator); Rhea 50084, 50085, 50086, 50087
an N-acylsphingoid base 1-phosphate [inside] <=> an N-acylsphingoid base 1-phosphate [outside]
  50372, rxn52946; Rhea 50372, 50373, 50374, 50375
H2O [inside] + ATP [inside] + a ceramide [inside] => ADP [inside] + Phosphate [inside] + H+ [inside] + a ceramide [outside]
  50376, rxn52947; dG'0 -6.3 +/- 0.1 kcal/mol (eQuilibrator); Rhea 50376, 50377, 50378, 50379
Alprostadil [outside] <=> Alprostadil [inside]
  50980, rxn53055; Rhea 50980, 50981, 50982, 50983
thromboxane B2 [outside] <=> thromboxane B2 [inside]
  50992, rxn53056; Rhea 50992, 50993, 50994, 50995
Cl- [outside] + Serotonin [outside] + Na+ [outside] <=> Cl- [inside] + Serotonin [inside] + Na+ [inside]
  51196, rxn53097; Rhea 51196, 51197, 51198, 51199
ATP [inside] + CoA [inside] + Carboxylic acid [outside] + H+ [outside] <=> PPi [inside] + AMP [inside] + 2 H+ [inside] + C26-CoA [inside]
  51580, rxn53176; Rhea 51580, 51581, 51582, 51583
ATP [inside] + CoA [inside] + H+ [outside] + Palmitate [outside] <=> PPi [inside] + AMP [inside] + H+ [inside] + Palmitoyl-CoA [inside]
  51716, rxn53196; dG'0 -3.2 +/- 1.6 kcal/mol (dGPredictor); Rhea 51716, 51717, 51718, 51719
ATP [inside] + CoA [inside] + H+ [outside] + ocdca [outside] <=> PPi [inside] + AMP [inside] + H+ [inside] + strcoa [inside]
  51720, rxn53197; dG'0 -3.2 +/- 1.6 kcal/mol (dGPredictor); Rhea 51720, 51721, 51722, 51723
ATP [inside] + CoA [inside] + H+ [outside] + Oleate [outside] <=> PPi [inside] + AMP [inside] + H+ [inside] + Oleoyl-CoA [inside]
  51808, rxn53205; dG'0 -3.2 +/- 1.6 kcal/mol (dGPredictor); Rhea 51808, 51809, 51810, 51811
ATP [inside] + CoA [inside] + H+ [outside] + Myristic acid [outside] <=> PPi [inside] + AMP [inside] + H+ [inside] + Myristoyl-CoA [inside]
  51812, rxn53206; dG'0 -3.2 +/- 1.6 kcal/mol (dGPredictor); Rhea 51812, 51813, 51814, 51815
ATP [inside] + CoA [inside] + H+ [outside] + ddca [outside] <=> PPi [inside] + AMP [inside] + H+ [inside] + Lauroyl-CoA [inside]
  51816, rxn53207; dG'0 -3.2 +/- 1.6 kcal/mol (dGPredictor); Rhea 51816, 51817, 51818, 51819
ATP [inside] + CoA [inside] + H+ [outside] + Decanoate [outside] <=> PPi [inside] + AMP [inside] + H+ [inside] + Decanoyl-CoA [inside]
  51820, rxn53208; dG'0 -3.2 +/- 1.6 kcal/mol (dGPredictor); Rhea 51820, 51821, 51822, 51823
ATP [inside] + CoA [inside] + H+ [outside] + octanoate [outside] <=> PPi [inside] + AMP [inside] + H+ [inside] + Octanoyl-CoA [inside]
  51824, rxn53209; dG'0 -3.2 +/- 1.6 kcal/mol (dGPredictor); Rhea 51824, 51825, 51826, 51827
ATP [inside] + CoA [inside] + H+ [outside] + Docosanoate [outside] <=> PPi [inside] + AMP [inside] + H+ [inside] + Behenoyl-CoA [inside]
  51828, rxn53210; dG'0 -3.2 +/- 1.6 kcal/mol (dGPredictor); Rhea 51828, 51829, 51830, 51831
ATP [inside] + CoA [inside] + H+ [outside] + tetracosanoate [outside] <=> PPi [inside] + AMP [inside] + H+ [inside] + Lignoceroyl-CoA [inside]
  51832, rxn53211; dG'0 -3.2 +/- 1.6 kcal/mol (dGPredictor); Rhea 51832, 51833, 51834, 51835
ATP [inside] + CoA [inside] + H+ [outside] + Myristoleic acid [outside] <=> PPi [inside] + AMP [inside] + H+ [inside] + (9Z)-tetradecenoyl-CoA [inside]
  51836, rxn53212; dG'0 -3.2 +/- 1.6 kcal/mol (dGPredictor); Rhea 51836, 51837, 51838, 51839
ATP [inside] + CoA [inside] + H+ [outside] + Linoleate [outside] <=> PPi [inside] + AMP [inside] + H+ [inside] + Linoleoyl-CoA [inside]
  51852, rxn53215; dG'0 -3.2 +/- 1.6 kcal/mol (dGPredictor); Rhea 51852, 51853, 51854, 51855
ATP [inside] + CoA [inside] + H+ [outside] + (E)-hexadec-2-enoic acid [outside] <=> PPi [inside] + AMP [inside] + H+ [inside] + (2E)-Hexadecenoyl-CoA [inside]
  51856, rxn53216; dG'0 -2.8 +/- 0.4 kcal/mol (eQuilibrator); Rhea 51856, 51857, 51858, 51859
2 Na+ [inside] + CoM [inside] + 5-Methyl-H4MPT [inside] <=> H4MPT [inside] + 2 Na+ [outside] + Methyl CoM [inside]
  53492, rxn53511; Rhea 53492, 53493, 53494, 53495
H2O [inside] + ATP [inside] + 4 H+ [inside] <=> ADP [inside] + Phosphate [inside] + 5 H+ [outside]
  57720, rxn54344; dG'0 -6.2 +/- 0.0 kcal/mol (openTECR); Rhea 57720, 57721, 57722, 57723
H2O [inside] + PPi [inside] + Na+ [inside] <=> 2 Phosphate [inside] + H+ [inside] + Na+ [outside]
  57884, rxn54366; dG'0 -4.0 +/- 0.0 kcal/mol (eQuilibrator); MetaCyc RXN-21066; Rhea 57884, 57885, 57886, 57887
NADH [inside] + 5 H+ [inside] + a_quinone [inside] <=> NAD [inside] + 4 H+ [outside] + a quinol [inside]
  57888, rxn54367; Rhea 57888, 57889, 57890, 57891
NADPH [inside] + 5 H+ [inside] + a_quinone [inside] <=> NADP [inside] + 4 H+ [outside] + a quinol [inside]
  57892, rxn54368; Rhea 57892, 57893, 57894, 57895
H2O [inside] + ATP [inside] + 4 Na+ [inside] <=> ADP [inside] + Phosphate [inside] + H+ [inside] + 4 Na+ [outside]
  58156, rxn54419; dG'0 -6.3 +/- 0.1 kcal/mol (eQuilibrator); Rhea 58156, 58157, 58158, 58159
H2O [inside] + ATP [inside] + Fe(III)-petrobactin [outside] => ADP [inside] + Phosphate [inside] + H+ [inside] + Fe(III)-petrobactin [inside]
  58792, rxn54551; dG'0 -6.3 +/- 0.1 kcal/mol (eQuilibrator); MetaCyc TRANS-RXN-453; Rhea 58792, 58793, 58794, 58795
H2O [inside] + ATP [inside] + Glucuronosylestradiol [inside] => ADP [inside] + Phosphate [inside] + H+ [inside] + Glucuronosylestradiol [outside]
  60128, rxn54804; dG'0 -6.3 +/- 0.1 kcal/mol (eQuilibrator); Rhea 60128, 60129, 60130, 60131
H2O [inside] + ATP [inside] + Vincristine [inside] => ADP [inside] + Phosphate [inside] + H+ [inside] + Vincristine [outside]
  60160, rxn54810; dG'0 -6.3 +/- 0.1 kcal/mol (eQuilibrator); Rhea 60160, 60161, 60162, 60163
H2O [inside] + ATP [inside] + D-Fructose [outside] => ADP [inside] + Phosphate [inside] + H+ [inside] + D-Fructose [inside]
  60180, rxn54815; dG'0 -6.3 +/- 0.1 kcal/mol (eQuilibrator); Rhea 60180, 60181, 60182, 60183
Urate [outside] <=> Urate [inside]
  60368, rxn54860; Rhea 60368, 60369, 60370, 60371
L-dehydroascorbate [outside] <=> L-dehydroascorbate [inside]
  60380, rxn54861; Rhea 60380, 60381, 60382, 60383
5-Methyltetrahydrofolate [outside] + AICAR [inside] <=> 5-Methyltetrahydrofolate [inside] + AICAR [outside]
  60460, rxn54877; Rhea 60460, 60461, 60462, 60463
AICAR [inside] + Cyclic GMP-AMP [outside] <=> AICAR [outside] + Cyclic GMP-AMP [inside]
  60464, rxn54878; Rhea 60464, 60465, 60466, 60467
AICAR [inside] + 3',3'-cGAMP [outside] <=> AICAR [outside] + 3',3'-cGAMP [inside]
  60468, rxn54879; Rhea 60468, 60469, 60470, 60471
5-Formyltetrahydrofolate [outside] + AICAR [inside] <=> 5-Formyltetrahydrofolate [inside] + AICAR [outside]
  60472, rxn54880; Rhea 60472, 60473, 60474, 60475
H2O [inside] + ATP [inside] + indol-3-yl sulfate [inside] => ADP [inside] + Phosphate [inside] + H+ [inside] + indol-3-yl sulfate [outside]
  61332, rxn55031; dG'0 -6.3 +/- 0.1 kcal/mol (eQuilibrator); Rhea 61332, 61333, 61334, 61335
H2O [inside] + ATP [inside] + Protoporphyrin [inside] => ADP [inside] + Phosphate [inside] + H+ [inside] + Protoporphyrin [outside]
  61336, rxn55032; dG'0 -6.3 +/- 0.1 kcal/mol (eQuilibrator); Rhea 61336, 61337, 61338, 61339
H2O [inside] + ATP [inside] + Estrone 3-sulfate [inside] => ADP [inside] + Phosphate [inside] + H+ [inside] + Estrone 3-sulfate [outside]
  61348, rxn55034; dG'0 -6.3 +/- 0.1 kcal/mol (eQuilibrator); Rhea 61348, 61349, 61350, 61351
H2O [inside] + ATP [inside] + Riboflavin [inside] => ADP [inside] + Phosphate [inside] + H+ [inside] + Riboflavin [outside]
  61352, rxn55035; dG'0 -6.3 +/- 0.1 kcal/mol (eQuilibrator); Rhea 61352, 61353, 61354, 61355
H2O [inside] + ATP [inside] + Methotrexate [inside] => ADP [inside] + Phosphate [inside] + H+ [inside] + Methotrexate [outside]
  61356, rxn55036; dG'0 -6.3 +/- 0.1 kcal/mol (eQuilibrator); Rhea 61356, 61357, 61358, 61359
H2O [inside] + ATP [inside] + Pheophorbide a [inside] => ADP [inside] + Phosphate [inside] + H+ [inside] + Pheophorbide a [outside]
  61360, rxn55037; dG'0 -6.3 +/- 0.1 kcal/mol (eQuilibrator); Rhea 61360, 61361, 61362, 61363
H2O [inside] + ATP [inside] + Dehydroepiandrosterone sulfate [inside] => ADP [inside] + Phosphate [inside] + H+ [inside] + Dehydroepiandrosterone sulfate [outside]
  61364, rxn55038; dG'0 -6.3 +/- 0.1 kcal/mol (eQuilibrator); Rhea 61364, 61365, 61366, 61367
H2O [inside] + ATP [inside] + 4-Methylumbelliferyl sulfate [inside] => ADP [inside] + Phosphate [inside] + H+ [inside] + 4-Methylumbelliferyl sulfate [outside]
  61368, rxn55039; dG'0 -6.3 +/- 0.1 kcal/mol (eQuilibrator); Rhea 61368, 61369, 61370, 61371
H2O [inside] + ATP [inside] + 4-Methylumbelliferyl glucuronide [inside] => ADP [inside] + Phosphate [inside] + H+ [inside] + 4-Methylumbelliferyl glucuronide [outside]
  61372, rxn55040; dG'0 -6.3 +/- 0.1 kcal/mol (eQuilibrator); Rhea 61372, 61373, 61374, 61375
H2O [inside] + ATP [inside] + E3040 sulfate [inside] => ADP [inside] + Phosphate [inside] + H+ [inside] + E3040 sulfate [outside]
  61376, rxn55041; dG'0 -6.3 +/- 0.1 kcal/mol (eQuilibrator); Rhea 61376, 61377, 61378, 61379
H2O [inside] + ATP [inside] + E3040 glucuronide [inside] => ADP [inside] + Phosphate [inside] + H+ [inside] + E3040 glucuronide [outside]
  61384, rxn55042; dG'0 -6.3 +/- 0.1 kcal/mol (eQuilibrator); Rhea 61384, 61385, 61386, 61387
H2O [inside] + ATP [inside] + BIOT [inside] => ADP [inside] + Phosphate [inside] + H+ [inside] + BIOT [outside]
  61388, rxn55043; dG'0 -6.3 +/- 0.1 kcal/mol (eQuilibrator); Rhea 61388, 61389, 61390, 61391
H2O [inside] + ATP [inside] + D-galactofuransoe [outside] => ADP [inside] + Phosphate [inside] + H+ [inside] + D-galactofuransoe [inside]
  61716, rxn55113; dG'0 -6.3 +/- 0.1 kcal/mol (eQuilibrator); Rhea 61716, 61717, 61718, 61719
H2O [inside] + ATP [inside] + Vfend [inside] => ADP [inside] + Phosphate [inside] + H+ [inside] + Vfend [outside]
  61912, rxn55151; dG'0 -6.3 +/- 0.1 kcal/mol (eQuilibrator); Rhea 61912, 61913, 61914, 61915
H2O [inside] + ATP [inside] + fluconazole [inside] => ADP [inside] + Phosphate [inside] + H+ [inside] + fluconazole [outside]
  61916, rxn55152; dG'0 -6.3 +/- 0.1 kcal/mol (eQuilibrator); Rhea 61916, 61917, 61918, 61919
H2O [inside] + ATP [inside] + (2R,4S)-ketoconazole [inside] => ADP [inside] + Phosphate [inside] + H+ [inside] + (2R,4S)-ketoconazole [outside]
  61920, rxn55153; dG'0 -6.3 +/- 0.1 kcal/mol (eQuilibrator); Rhea 61920, 61921, 61922, 61923
H2O [inside] + ATP [inside] + (+-)-cis-1-acetyl-4-(p-((2-(2,4-dichlorophenyl)-2-(imidazol-1- ylmethyl)-1,3-dioxolan-4-yl)methoxy)phenyl)piperazine [inside] => ADP [inside] + Phosphate [inside] + H+ [inside] + (+-)-cis-1-acetyl-4-(p-((2-(2,4-dichlorophenyl)-2-(imidazol-1- ylmethyl)-1,3-dioxolan-4-yl)methoxy)phenyl)piperazine [outside]
  61924, rxn55154; dG'0 -6.3 +/- 0.1 kcal/mol (eQuilibrator); Rhea 61924, 61925, 61926, 61927
H2O [inside] + ATP [inside] + (R)-miconazole [inside] => ADP [inside] + Phosphate [inside] + H+ [inside] + (R)-miconazole [outside]
  61928, rxn55155; dG'0 -6.3 +/- 0.1 kcal/mol (eQuilibrator); Rhea 61928, 61929, 61930, 61931
H2O [inside] + ATP [inside] + (S)-miconazole [inside] => ADP [inside] + Phosphate [inside] + H+ [inside] + (S)-miconazole [outside]
  61932, rxn55156; dG'0 -6.3 +/- 0.1 kcal/mol (eQuilibrator); Rhea 61932, 61933, 61934, 61935
H2O [inside] + ATP [inside] + Cycloheximide [inside] => ADP [inside] + Phosphate [inside] + H+ [inside] + Cycloheximide [outside]
  61936, rxn55157; dG'0 -6.3 +/- 0.1 kcal/mol (eQuilibrator); Rhea 61936, 61937, 61938, 61939
Zn2+ [outside] + 2 H2CO3 [outside] <=> Zn2+ [inside] + 2 H2CO3 [inside]
  62252, rxn55223; Rhea 62252, 62253, 62254, 62255
2 H2CO3 [outside] + Cd2+ [outside] <=> 2 H2CO3 [inside] + Cd2+ [inside]
  62256, rxn55224; Rhea 62256, 62257, 62258, 62259
Mn2+ [outside] + 2 H2CO3 [outside] <=> Mn2+ [inside] + 2 H2CO3 [inside]
  62260, rxn55225; Rhea 62260, 62261, 62262, 62263
Zn2+ [outside] + H2CO3 [outside] + Selenite [outside] <=> Zn2+ [inside] + H2CO3 [inside] + Selenite [inside]
  62264, rxn55226; Rhea 62264, 62265, 62266, 62267
2 H2CO3 [outside] + Fe+2 [outside] <=> 2 H2CO3 [inside] + Fe+2 [inside]
  62368, rxn55245; Rhea 62368, 62369, 62370, 62371
H2O [inside] + ATP [inside] + a glycerophospholipid [inside] => ADP [inside] + Phosphate [inside] + H+ [inside] + a glycerophospholipid [outside]
  63320, rxn55440; dG'0 -6.3 +/- 0.1 kcal/mol (eQuilibrator); Rhea 63320, 63321, 63322, 63323
H2O [inside] + ATP [inside] + Spermine [outside] => ADP [inside] + Phosphate [inside] + H+ [inside] + Spermine [inside]
  63368, rxn55451; dG'0 -6.3 +/- 0.1 kcal/mol (eQuilibrator); Rhea 63368, 63369, 63370, 63371
H2O [inside] + ATP [inside] + Pravastatin [inside] => ADP [inside] + Phosphate [inside] + H+ [inside] + Pravastatin [outside]
  63908, rxn55560; dG'0 -6.3 +/- 0.1 kcal/mol (eQuilibrator); Rhea 63908, 63909, 63910, 63911
H2O [inside] + ATP [inside] + abscisate [inside] => ADP [inside] + Phosphate [inside] + H+ [inside] + abscisate [outside]
  63932, rxn55565; dG'0 -6.3 +/- 0.1 kcal/mol (eQuilibrator); Rhea 63932, 63933, 63934, 63935
H2O [inside] + ATP [inside] + abscisate [outside] => ADP [inside] + Phosphate [inside] + H+ [inside] + abscisate [inside]
  63960, rxn55571; dG'0 -6.3 +/- 0.1 kcal/mol (eQuilibrator); Rhea 63960, 63961, 63962, 63963
H+ [outside] + Gly-Sar [outside] <=> H+ [inside] + Gly-Sar [inside]
  64396, rxn55675; Rhea 64396, 64397, 64398, 64399
H+ [outside] + Carnosine [outside] <=> H+ [inside] + Carnosine [inside]
  64404, rxn55676; Rhea 64404, 64405, 64406, 64407
H+ [outside] + N-acetylmuramyl-L-alanyl-D-isoglutamine [outside] <=> H+ [inside] + N-acetylmuramyl-L-alanyl-D-isoglutamine [inside]
  64408, rxn55677; Rhea 64408, 64409, 64410, 64411
H+ [outside] + L-alanyl-gamma-D-glutamyl-meso-diaminoheptanedioate [outside] <=> H+ [inside] + L-alanyl-gamma-D-glutamyl-meso-diaminoheptanedioate [inside]
  64412, rxn55678; Rhea 64412, 64413, 64414, 64415
H+ [outside] + L-Ala-L-Pro [outside] <=> H+ [inside] + L-Ala-L-Pro [inside]
  64420, rxn55680; Rhea 64420, 64421, 64422, 64423
H+ [outside] + L-leucyl-L-proline [outside] <=> H+ [inside] + L-leucyl-L-proline [inside]
  64424, rxn55681; Rhea 64424, 64425, 64426, 64427
H+ [outside] + gly-pro [outside] <=> H+ [inside] + gly-pro [inside]
  64428, rxn55682; Rhea 64428, 64429, 64430, 64431
H+ [outside] + L-alanyl-L-prolylglycine [outside] <=> H+ [inside] + L-alanyl-L-prolylglycine [inside]
  64432, rxn55683; Rhea 64432, 64433, 64434, 64435
H+ [outside] + glycylglycyl-L-isoleucine [outside] <=> H+ [inside] + glycylglycyl-L-isoleucine [inside]
  64436, rxn55684; Rhea 64436, 64437, 64438, 64439
H+ [outside] + glycylglycyl-L-proline [outside] <=> H+ [inside] + glycylglycyl-L-proline [inside]
  64440, rxn55685; Rhea 64440, 64441, 64442, 64443
Na+ [outside] + Isethionate [outside] <=> Na+ [inside] + Isethionate [inside]
  64584, rxn55720; Rhea 64584, 64585, 64586, 64587
NAD [outside] + dAMP [inside] <=> NAD [inside] + dAMP [outside]
  65412, rxn55857; Rhea 65412, 65413, 65414, 65415
NAD [outside] + dGMP [inside] <=> NAD [inside] + dGMP [outside]
  65416, rxn55858; Rhea 65416, 65417, 65418, 65419
NAD [outside] + GMP [inside] <=> NAD [inside] + GMP [outside]
  65420, rxn55859; Rhea 65420, 65421, 65422, 65423
NAD [outside] + AMP [inside] <=> NAD [inside] + AMP [outside]
  65424, rxn55860; Rhea 65424, 65425, 65426, 65427
Citrate [outside] + 4 Na+ [outside] <=> Citrate [inside] + 4 Na+ [inside]
  65664, rxn55918; Rhea 65664, 65665, 65666, 65667
ATP [outside] + Phosphate [inside] + Mg [outside] <=> ATP [inside] + Phosphate [outside] + Mg [inside]
  65840, rxn55960; Rhea 65840, 65841, 65842, 65843
ADP [outside] + Phosphate [inside] <=> ADP [inside] + Phosphate [outside]
  65844, rxn55961; Rhea 65844, 65845, 65846, 65847
H2O [inside] + ATP [inside] + Estrone 3-sulfate [outside] => ADP [inside] + Phosphate [inside] + H+ [inside] + Estrone 3-sulfate [inside]
  65956, rxn55986; dG'0 -6.3 +/- 0.1 kcal/mol (eQuilibrator); Rhea 65956, 65957, 65958, 65959
H2O [inside] + ATP [inside] + Leukotriene C4 [outside] => ADP [inside] + Phosphate [inside] + H+ [inside] + Leukotriene C4 [inside]
  65960, rxn55987; dG'0 -6.3 +/- 0.1 kcal/mol (eQuilibrator); Rhea 65960, 65961, 65962, 65963
H2O [inside] + ATP [inside] + Glucuronosylestradiol [outside] => ADP [inside] + Phosphate [inside] + H+ [inside] + Glucuronosylestradiol [inside]
  65968, rxn55988; dG'0 -6.3 +/- 0.1 kcal/mol (eQuilibrator); Rhea 65968, 65969, 65970, 65971
H2O [inside] + ATP [inside] + a peptide antigen [inside] => ADP [inside] + Phosphate [inside] + H+ [inside] + a peptide antigen [outside]
  65972, rxn55989; dG'0 -6.3 +/- 0.1 kcal/mol (eQuilibrator); Rhea 65972, 65973, 65974, 65975
H2O [inside] + ATP [inside] + Glucocerebroside [outside] => ADP [inside] + Phosphate [inside] + H+ [inside] + Glucocerebroside [inside]
  66036, rxn56004; dG'0 -6.3 +/- 0.1 kcal/mol (eQuilibrator); Rhea 66036, 66037, 66038, 66039
H2O [inside] + ATP [inside] + a 1,2-diacyl-sn-glycero-3-phosphoethanolamine [outside] => ADP [inside] + Phosphate [inside] + H+ [inside] + a 1,2-diacyl-sn-glycero-3-phosphoethanolamine [inside]
  66132, rxn56028; dG'0 -6.3 +/- 0.1 kcal/mol (eQuilibrator); Rhea 66132, 66133, 66134, 66135
H2O [inside] + ATP [inside] + [protein]-with a C-terminal TM segment [outside] => ADP [inside] + Phosphate [inside] + H+ [inside] + [protein]-with a C-terminal TM segment [inside]
  66168, rxn56037; dG'0 -6.3 +/- 0.1 kcal/mol (eQuilibrator); Rhea 66168, 66169, 66170, 66171
H+ [outside] + L-Cystine [outside] <=> H+ [inside] + L-Cystine [inside]
  66172, rxn56038; Rhea 66172, 66173, 66174, 66175
H2O [inside] + ATP [inside] + taurochenodeoxycholate 3-sulfate [inside] => ADP [inside] + Phosphate [inside] + H+ [inside] + taurochenodeoxycholate 3-sulfate [outside]
  66176, rxn56039; dG'0 -6.3 +/- 0.1 kcal/mol (eQuilibrator); Rhea 66176, 66177, 66178, 66179
H2O [inside] + ATP [inside] + bilirubin-glucuronoside [inside] => ADP [inside] + Phosphate [inside] + H+ [inside] + bilirubin-glucuronoside [outside]
  66180, rxn56040; dG'0 -6.3 +/- 0.1 kcal/mol (eQuilibrator); Rhea 66180, 66181, 66182, 66183
H2O [inside] + ATP [inside] + cAMP [inside] => ADP [inside] + Phosphate [inside] + H+ [inside] + cAMP [outside]
  66184, rxn56041; dG'0 -6.3 +/- 0.1 kcal/mol (eQuilibrator); Rhea 66184, 66185, 66186, 66187
H2O [inside] + ATP [inside] + cGMP [inside] => ADP [inside] + Phosphate [inside] + H+ [inside] + cGMP [outside]
  66188, rxn56042; dG'0 -6.3 +/- 0.1 kcal/mol (eQuilibrator); Rhea 66188, 66189, 66190, 66191
H2O [inside] + ATP [inside] + bilirubin-bisglucuronoside [inside] => ADP [inside] + Phosphate [inside] + H+ [inside] + bilirubin-bisglucuronoside [outside]
  66192, rxn56043; dG'0 -6.3 +/- 0.1 kcal/mol (eQuilibrator); Rhea 66192, 66193, 66194, 66195
H2O [inside] + ATP [inside] + a 1,2-diacyl-sn-glycero-3-phosphocholine [inside] => ADP [inside] + Phosphate [inside] + H+ [inside] + a 1,2-diacyl-sn-glycero-3-phosphocholine [outside]
  66272, rxn56063; dG'0 -6.3 +/- 0.1 kcal/mol (eQuilibrator); Rhea 66272, 66273, 66274, 66275
Cyclic GMP-AMP [outside] <=> Cyclic GMP-AMP [inside]
  66320, rxn56073; Rhea 66320, 66321, 66322, 66323
I- [outside] <=> I- [inside]
  66324, rxn56074; Rhea 66324, 66325, 66326, 66327
H2O [inside] + ATP [inside] + Phosphatidylglycerol [inside] => ADP [inside] + Phosphate [inside] + H+ [inside] + Phosphatidylglycerol [outside]
  66344, rxn56075; dG'0 -6.3 +/- 0.1 kcal/mol (eQuilibrator); Rhea 66344, 66345, 66346, 66347
H2O [inside] + ATP [inside] + GSH [inside] + Glycodeoxycholate [inside] <=> ADP [inside] + Phosphate [inside] + GSH [outside] + H+ [inside] + Glycodeoxycholate [outside]
  66380, rxn56078; dG'0 -6.3 +/- 0.1 kcal/mol (eQuilibrator); Rhea 66380, 66381, 66382, 66383
H2O [inside] + ATP [inside] + Dinoprostone [inside] => ADP [inside] + Phosphate [inside] + H+ [inside] + Dinoprostone [outside]
  66388, rxn56079; dG'0 -6.3 +/- 0.1 kcal/mol (eQuilibrator); Rhea 66388, 66389, 66390, 66391
H2O [inside] + ATP [inside] + Alprostadil [inside] => ADP [inside] + Phosphate [inside] + H+ [inside] + Alprostadil [outside]
  66392, rxn56080; dG'0 -6.3 +/- 0.1 kcal/mol (eQuilibrator); Rhea 66392, 66393, 66394, 66395
H2O [inside] + ATP [inside] + GSH [inside] + Cholate [inside] <=> ADP [inside] + Phosphate [inside] + GSH [outside] + H+ [inside] + Cholate [outside]
  66396, rxn56081; dG'0 -6.3 +/- 0.1 kcal/mol (eQuilibrator); Rhea 66396, 66397, 66398, 66399
H2O [inside] + ATP [inside] + GSH [inside] + Glycocholate [inside] <=> ADP [inside] + Phosphate [inside] + GSH [outside] + H+ [inside] + Glycocholate [outside]
  66400, rxn56082; dG'0 -6.3 +/- 0.1 kcal/mol (eQuilibrator); Rhea 66400, 66401, 66402, 66403
H2O [inside] + ATP [inside] + GSH [inside] + Taurocholate [inside] <=> ADP [inside] + Phosphate [inside] + GSH [outside] + H+ [inside] + Taurocholate [outside]
  66404, rxn56083; dG'0 -6.3 +/- 0.1 kcal/mol (eQuilibrator); Rhea 66404, 66405, 66406, 66407
H2O [inside] + ATP [inside] + GSH [inside] + Chenodeoxyglycocholate [inside] <=> ADP [inside] + Phosphate [inside] + GSH [outside] + H+ [inside] + Chenodeoxyglycocholate [outside]
  66408, rxn56084; dG'0 -6.3 +/- 0.1 kcal/mol (eQuilibrator); Rhea 66408, 66409, 66410, 66411
H2O [inside] + ATP [inside] + GSH [inside] + Taurochenodeoxycholate [inside] <=> ADP [inside] + Phosphate [inside] + GSH [outside] + H+ [inside] + Taurochenodeoxycholate [outside]
  66412, rxn56085; dG'0 -6.3 +/- 0.1 kcal/mol (eQuilibrator); Rhea 66412, 66413, 66414, 66415
H2O [inside] + ATP [inside] + GSH [inside] + glycoursodeoxycholate [inside] <=> ADP [inside] + Phosphate [inside] + GSH [outside] + H+ [inside] + glycoursodeoxycholate [outside]
  66416, rxn56086; dG'0 -6.3 +/- 0.1 kcal/mol (eQuilibrator); Rhea 66416, 66417, 66418, 66419
H2O [inside] + ATP [inside] + GSH [inside] + Tauroursodeoxycholic acid [inside] <=> ADP [inside] + Phosphate [inside] + GSH [outside] + H+ [inside] + Tauroursodeoxycholic acid [outside]
  66420, rxn56087; dG'0 -6.3 +/- 0.1 kcal/mol (eQuilibrator); Rhea 66420, 66421, 66422, 66423
H2O [inside] + ATP [inside] + Leukotriene B4 [inside] => ADP [inside] + Phosphate [inside] + H+ [inside] + Leukotriene B4 [outside]
  66424, rxn56088; dG'0 -6.3 +/- 0.1 kcal/mol (eQuilibrator); Rhea 66424, 66425, 66426, 66427
H+ [outside] + L-Galactose [outside] <=> H+ [inside] + L-Galactose [inside]
  66432, rxn56089; Rhea 66432, 66433, 66434, 66435
L-Ascorbate [inside] + Ascorbate radical [outside] <=> L-Ascorbate [outside] + Ascorbate radical [inside]
  66524, rxn56104; Rhea 66524, 66525, 66526, 66527
Mg [inside] + 2 Na+ [outside] <=> Mg [outside] + 2 Na+ [inside]
  66616, rxn56125; Rhea 66616, 66617, 66618, 66619
2 H+ [inside] + Ascorbate radical [inside] + Cu(I) [outside] => Cu2+ [outside] + L-Ascorbate [inside]
  66656, rxn56135; Rhea 66656, 66657, 66658, 66659
H2O [inside] + ATP [inside] + Glucosyl-ceramides [inside] => ADP [inside] + Phosphate [inside] + H+ [inside] + Glucosyl-ceramides [outside]
  66660, rxn56136; dG'0 -6.3 +/- 0.1 kcal/mol (eQuilibrator); Rhea 66660, 66661, 66662, 66663